Quercetin
Luidia clathrata, Comparative Toxicogenomics Database, MeSH D011794

Effects on cell and tissue processes:
- Quercetin inhibits the reaction [1-methyladenine results in increased oocyte maturation], in Oocytes (PMID 6094288)
